Published model T_Maritima: Glutamate metabolism
Organism: Thermotoga maritima MSB8
3 reactions and 7 genes.
The model file names no subsystems; reactions are grouped by the subsystem or pathway that their identifiers have in BiGG, VMH, KEGG or MetaCyc, so a group may be only a fragment of its pathway.

reaction | equation | compartment | EC | gene rule | PMID
glutamine synthetase | ATP + L-Glutamate + Ammonium → ADP + L-Glutamine + H+ + Phosphate | cytoplasm | 6.3.1.2 | TM_0943 | -
glutamyl-tRNA(Gln) amidotransferase | ATP + L-Glutamine + glutrna_gln + H2O → ADP + L-Glutaminyl-tRNA(Gln) + L-Glutamate + H+ + Phosphate | cytoplasm | 6.3.5.7 | TM_1272 and TM_1273 and TM_0252 | -
glutamate synthase (NADPH) | 2-Oxoglutarate + L-Glutamine + H+ + NADPH → 2 L-Glutamate + NADP+ | cytoplasm | 1.4.1.13 | TM_0397 and (TM_1217 or TM_1640) | -

Genes: TM_0943, TM_1272, TM_1273, TM_0252, TM_0397, TM_1217, TM_1640